Aniline Compounds
Gallus gallus, Comparative Toxicogenomics Database, MeSH D000814

Interactions in context:
- LNAT protein affects the metabolism of Aniline Compounds analog (PMID 3595092)
